HABP4 (Homo sapiens): relations recorded in PhosphoSitePlus

HABP4 has its phosphorylation controlled by PRKCA [PMID 14699138]; PRKCQ [PMID 14699138]; PRKCZ [PMID 14699138].